Organism: Corynebacterium aurimucosum (strain ATCC 700975 / DSM 44827 / CIP 107346 / CN-1) (Corynebacterium nigricans)

Sub-pathway: protein N(6)-(lipoyl)lysine from octanoyl-[acyl-carrier-protein]
Step 1 of 2: Octanoyltransferase, gene lipB (cauri_1716), UniProt C3PHK5, EC 2.3.1.181
  octanoyl-[ACP] + L-lysyl-[protein] = N(6)-octanoyl-L-lysyl-[protein] + holo-[ACP] + H(+) [RHEA:17665]
  Location: Cytoplasm
  Function: Catalyzes the transfer of endogenously produced octanoic acid from octanoyl-acyl-carrier-protein onto the lipoyl domains of lipoate-dependent enzymes. Lipoyl-ACP can also act as a substrate although octanoyl-ACP is likely to be the physiological substrate.
  Evidence for the pathway: by sequence model
Step 2 of 2: Lipoyl synthase, gene lipA (cauri_1717), UniProt C3PHK6, EC 2.8.1.8
  [[Fe-S] cluster scaffold protein carrying a second [4Fe-4S](2+) cluster] + N(6)-octanoyl-L-lysyl-[protein] + 2 oxidized [2Fe-2S]-[ferredoxin] + 2 S-adenosyl-L-methionine + 4 H(+) = [[Fe-S] cluster scaffold protein] + N(6)-[(R)-dihydrolipoyl]-L-lysyl-[protein] + 4 Fe(3+) + 2 hydrogen sulfide + 2 5'-deoxyadenosine + 2 L-methionine + 2 reduced [2Fe-2S]-[ferredoxin] [RHEA:16585]
  Cofactors: [4Fe-4S] cluster
  Location: Cytoplasm
  Evidence for the pathway: by sequence model

Pathway: protein lipoylation via endogenous pathway (protein modification) in Corynebacterium aurimucosum (strain ATCC 700975 / DSM 44827 / CIP 107346 / CN-1) (Corynebacterium nigricans).
